L-arginine degradation via AST pathway in Escherichia coli O1:K1 / APEC

Class: Amino-acid degradation

Sub-pathway: L-glutamate and succinate from L-arginine
Step 1 of 5: Arginine N-succinyltransferase, gene astA (Ecok1_16240), UniProt A1ABS8, EC 2.3.1.109
  succinyl-CoA + L-arginine = N(2)-succinyl-L-arginine + CoA + H(+) [RHEA:15185]
  Evidence for the pathway: by sequence model
Step 2 of 5: N-succinylarginine dihydrolase, gene astB (Ecok1_16220), UniProt A1ABS6, EC 3.5.3.23
  N(2)-succinyl-L-arginine + 2 H2O + 2 H(+) = N(2)-succinyl-L-ornithine + 2 NH4(+) + CO2 [RHEA:19533]
  Evidence for the pathway: by sequence model
Step 3 of 5: Succinylornithine transaminase, gene astC (Ecok1_16250), UniProt A1ABS9, EC 2.6.1.81
  N(2)-succinyl-L-ornithine + 2-oxoglutarate = N-succinyl-L-glutamate 5-semialdehyde + L-glutamate [RHEA:16953]
  Cofactors: pyridoxal 5'-phosphate
  Evidence for the pathway: by sequence model
Step 5 of 5: Succinylglutamate desuccinylase, gene astE (Ecok1_16210), UniProt A1ABS5, EC 3.5.1.96
  N-succinyl-L-glutamate + H2O = L-glutamate + succinate [RHEA:15169]
  Cofactors: Zn(2+)
  Function: Transforms N(2)-succinylglutamate into succinate and glutamate.
  Evidence for the pathway: by sequence model
